Pathway figure: Targeted and immunotherapeutic agents screened in GC PDX and PDO models
Paper: Xenograft and organoid models in developing precision medicine for gastric cancer (Review). Jiao Xu, et al. Int J Oncol. 2024 Apr;64(4). PMC10919760, F3
Possible Homo sapiens genes, matched automatically to the figure's text: SMO, EGFR, LRP5, LRP6, FGFR2, KIF7, SUFU, GLI3, GLI1, GLI2, HGF, APC, MST1, TSC1, TSC2, CA3, ATR, WEE1

Caption: Overview of targeted and immunotherapeutic agents screened in GC PDX and PDO models. The major signaling and crosstalk of Hedgehog, EGFR, HGF-MET, VEGF, JAK/STAT, Wnt and Hippo pathways are illustrated. Representative targets in GC and the corresponding targeted or immunotherapeutic agents are depicted. Drugs in the figure include small molecular inhibitors, monoclonal antibodies, nanobodies, CAR-T drugs, ADCs and natural products. Targeted agents include those that have been approved (colored in green), studied in clinical trials (colored in red) and in preclinical or early phase development (colored in purple) for the treatment of gastric cancer. SMO, smoothened, frizzled class receptor; Kif7, kinesin family member 7; Sufu, SUFU negative regulator of hedgehog signaling; Gli, GLI family zinc finger; CDK, cyclin-dependent kinase; EGFR, epidermal growth factor receptor; HER2, Erb-B2 receptor tyrosine kinase 2; HGF, hepatocyte growth factor; MET, met proto-oncogene, receptor tyrosine kinase; AKT, AKT serine/threonine kinase; TSC1/2, TSC complex subunit 1/2; mTOR, mammalian target of rapamycin; P70S6K1, ribosomal protein S6 kinase B1; VEGFR, vascular endothelial growth factor receptor; FGFR2, fibroblast growth factor receptor 2; JAK, janus kinase; STAT, signal transducer and activator of transcription; APC, APC regulator of Wnt signaling pathway; MST, mitogen-activated protein kinase kinase kinase 10; PD-1, programmed cell death 1; PD-L1, programmed cell death ligand 1; YAP, yes-associated protein; PARP, poly ADP-ribose polymerase; ATR, ATM and Rad3 related protein; Wee1, Wee1 G2 checkpoint kinase; GC, gastric cancer; PDX, patient-derived xenograft; PDO, patient-derived organoid; CAR-T, chimeric antigen receptor T cell; ADC, antibody-drug conjugate
